Organism: Homo sapiens

Steps (the source gives no order; links and order are inferred where one step's product is used by another):

Reaction 1: Transport
Reaction: DFFB [cytoplasm] → DFFB [nucleus]
Followed by: step 2, DNA fragmentation during apoptosis

Reaction 2: Complex assembly
Reaction: DFFB + Topo II/HMG1/HMG2/Histone H1 → Topo II/HMG1/HMG2/Histone H1/CAD
Takes place in: nucleus
Where:
  Topo II/HMG1/HMG2/Histone H1 = complex of HMG2 (HMGB2), Histone H1, HMG1 (HMGB1), Topo II
  Histone H1 = any of H1F0 (H1-0), H1FX (H1-10), H1FOO (H1-8)
  Topo II = any of Topo II beta, Topo II alpha
  Topo II/HMG1/HMG2/Histone H1/CAD = complex of HMG2 (HMGB2), Histone H1, DFFB, HMG1 (HMGB1), Topo II
Followed by: DNA fragmentation during apoptosis

Reaction 3: Transport
Reaction: ENDOG → ENDOG [cytoplasm]
Followed by: step 4

Reaction 4: Transport
Reaction: ENDOG [cytoplasm] → ENDOG [nucleus]

Participating genes (10): CASP3, CASP7, DFFB, ENDOG, GZMB, H1-0, H1-10, H1-8, HMGB1, HMGB2

Pathway: apoptotic dna-fragmentation and tissue homeostasis
BioCarta (as imported by the Pathway Interaction Database) dnafragmentpathway

Outcomes:
- DNA fragmentation during apoptosis: activators (+): Topo II/HMG1/HMG2/Histone H1/CAD
- degradation: activators (+): ccpii (GZMB)
- degradation: activators (+): Caspase 7 (CASP7)
- degradation: activators (+): Caspase 3 (CASP3)